Regulon: XylR regulon
Species: Bacteroides thetaiotaomicron VPI-5482
Database: RegPrecise 3
Biological process: Xylose utilization
Effector: Xylose
Regulator family: NrtR
Regulator locus tag: BT0791
Regulog: XylR - Bacteroidaceae
Regulator type: Transcription factor
Regulation mode: repressor
Size: 6 genes in 2 operons
Method: comparative genomics reconstruction; positions are relative to the first gene's start codon

Regulated operons:
- tkt-rpi. Site: CTTACTGTATTGTAAACAAGAAG at -162 (score 5.3). Genes: tkt (BT0347): Transketolase (EC 2.2.1.1); rpi (BT0346): Ribose 5-phosphate isomerase B (EC 5.3.1.6).
- xylR-xylB-xylA-xylE. Sites: GATATCGTTTGAAATACAATAAG at -280 (score 5.9); CTTTTTGTACTTTATACAATTAC at -196 (score 5.7); CATATTGTAATTCAGAAGATAAC at -150 (score 5.1); CATATTGTAGATTGTATGATATG at -117 (score 5.4). Genes: xylR (BT0791): Predicted regulator of xylose utilization, NrtR family; xylB (BT0792): Xylulose kinase (EC 2.7.1.17); xylA (BT0793): Xylose isomerase (EC 5.3.1.5); xylE (BT0794): D-xylose proton-symporter XylE.
